Text mining of the figure suggests these Homo sapiens genes: IL6, MAPK12, MAPK13, MAPK3, IRS1, MAPK9, MAPK1, MAPK14, IRS4, MAPK8, MAPK10, ST3GAL4, IRS2, MAPK11

Caption: Mechanism of insulin resistance induced by HFSD plus agents. HFSD may render toxic accumulation by promoting excessive production of FFA and removal of glucose in the blood, triggering the p38 inflammation signaling pathway to release TNFα and IL6, which may interfere with IRS regular phosphorylation, reduce PI3K/AKT signaling pathway activity and failure of GLUTs expression. Otherwise, HFSD is able to induce compensated secretion of insulin, as its function has been impaired, which may lead to insulin deficiency. In addition, STZ and AON are able to destroy some islet β cells which may result in a deficiency of insulin. IP, intraperitoneal; IM, intramuscular; ND, normal diet; AON, alloxan monohydrate; STZ, streptozotocin; HFSD, high fat and sugar diet; GLU, glucose; FFA, free fatty acid; MAPK, mitogen-activated protein kinase; TNFα, tumor necrosis factor α; IL6, interleukin 6; IRS, insulin receptor substrate 1; PI3K, phosphoinositide 3-kinase; GLUTs, glucose transporters; IR, insulin resistance.
Paper: Evaluation of type 2 diabetic mellitus animal models via interactions between insulin and mitogen-activated protein kinase signaling pathways induced by a high fat and sugar diet and streptozotocin. Juncheng Zhuo, et al. Mol Med Rep. 2018 Apr;17(4):5132-5142. PMC5865978, F9
Pathway figure: Mechanism of insulin resistance induced by HFSD plus agents
